HDAC1-2 (HDAC1-HDAC2 heterodimer)
Signalling relations curated in SPIKE. Organism: Homo sapiens.
Int. J. Dev. Biol. 53: 275-289 (2009)

Complex with members: HDAC1, HDAC2